# insC6CD6D6

Organism: Escherichia coli K-12 MG1655
Source: RegulonDB 14.5
Location: 4498272-4499500, forward strand
Promoter sequences: the transcription start is the capital letter

Genes in order:
1. insC6 (b4272): KpLE2 phage-like element; IS2 insertion element repressor InsA
2. insCD6 (None): IS2 element transposase InsAB'
3. insD6 (b4273): KpLE2 phage-like element; IS2 insertion element protein InsB

Transcription units:
- insC6, insCD6, insD6. Weak evidence.
